Pathway figure: Expression profiles of DEGs involved in lignin biosynthesis within the phenylpropanoid pathway in wheat roots under zinc deficiency
Paper: Transcriptome Analysis Reveals Candidate Pathways and Genes Involved in Wheat (Triticum aestivum L.) Response to Zinc Deficiency. Shoujing Zhu, et al. Biology (Basel). 2025 Aug;14(8). PMC12383756, F8

Caption: Expression profiles of DEGs involved in lignin biosynthesis within the phenylpropanoid pathway in wheat roots under zinc deficiency. Red and blue represent up- and downregulated genes, respectively. PAL: phenylalanine ammonia lyase; C4H: cinnamate 4-hydroxylase; C3H: p-coumarate 3-hydroxylase; COMT: caffeic acid O-methyltransferase; F5H: ferulate 5-hydroxylase; 4CL: 4-coumarate: CoA ligase; HCT: hydroxycinnamoyl transferase; CCoAOMT: caffeoyl-CoA O-methyltransferase; CCR: cinnamoyl-CoA reductase; CAD: cinnamyl alcohol dehydrogenase; LAC: laccases; POD: peroxidase; FC: fold change
